MNXR198955: Dihydrouracil dehydrogenase (NADP)

Reaction: uracil + H(+) + NADPH = 5,6-dihydrouracil + NADP(+)
Mass and charge balanced.
EC numbers: 1.3.1.2 (dihydropyrimidine dehydrogenase (NADP(+)))

The same reaction in each source database:
- BiGG DURAD (Dihydrouracil dehydrogenase (NADP)): H+ + Nicotinamide adenine dinucleotide phosphate - reduced + Uracil = 5,6-dihydrouracil + Nicotinamide adenine dinucleotide phosphate
- KEGG R00978 (5,6-dihydrouracil:NADP+ oxidoreductase): 5,6-Dihydrouracil + NADP+ <=> Uracil + NADPH + H+
- MetaCyc 1.3.1.2-RXN: 5,6-dihydrouracil + NADP+ <=> uracil + NADPH + H+
- Rhea 18093: 5,6-dihydrouracil + NADP(+) = uracil + NADPH + H(+)
- SABIO-RK 471: NADP+ + 5,6-Dihydrouracil = H+ + Uracil + NADPH
- VMH DURAD: Nicotinamide adenine dinucleotide phosphate + 5,6-dihydrouracil => h + Nicotinamide adenine dinucleotide phosphate - reduced + uracil
- VMH DURADi: Nicotinamide adenine dinucleotide phosphate + 5,6-dihydrouracil => Nicotinamide adenine dinucleotide phosphate - reduced + h + uracil
